Organism: Klebsiella pneumoniae subsp. pneumoniae MGH 78578
Source: RegPrecise 3
Regulator type: Transcription factor
Size: 1 genes in 1 operons
Method: comparative genomics reconstruction; positions are relative to the first gene's start codon

Regulated operons:
- COG2364. Site: CGATCCACTTT-(4)-AAACTGGCCAT-(7)-CAGTCCATTTT at -86 (score 14.5). Genes: COG2364 (KPN_00422): Putative integral membrane protein.

Regulon: PdxR3 regulon
Biological process: Pyridoxine biosynthesis
Regulator family: GntR/MocR
Regulator locus tag: KPN_00421
Regulog: PdxR3 - Enterobacteriales
